MNXR151314: RXN-5741.c

Reaction: diphosphate (MNXM11) + AMP (MNXM728294) + Octanoyl-ACP (MNXM728540) = ATP (MNXM3) + ACP (MNXM740696) + octanoate (MNXM750)
Not balanced or not checked.
EC numbers: 6.2.1.20 (long-chain-fatty-acid--[acyl-carrier-protein] ligase); 6.2.1.47 (medium-chain-fatty-acid--[acyl-carrier-protein] ligase)

The same reaction in each source database:
- ModelSEED rxn08022 (RXN-5741.c; acyl-[acyl-carrier-protein] synthetase (n-C8:0)): ATP + octanoate + ACP = PPi + AMP + H+ + Octanoyl-ACP
- ModelSEED rxn24110 (RXN-5741.p; acyl-[acyl-carrier-protein] synthetase (n-C8:0)): ATP + octanoate + ACP = PPi + AMP + H+ + Octanoyl-ACP
